NosA, Terminal amide synthase (MITE MITE0000253; uniprot C6FX40, genpept ACR48330.1)

Organism: Streptomyces actuosus
Cluster: nosiheptide (MIBiG BGC0000610)
Part of the NosABC hydroxylation cascade, leading to mature nosiheptide.

Reaction 1: other. NosA cleaves C-alpha-N bond of terminal enamine in nosiheptide maturation. Presence of hydroxylated pyridin is essential for substrate recognition.
  C=C(NC(=O)C(=C)NC(=O)c1csc(-c2nc3c(cc2O)-c2nc(cs2)C(=O)NC(C(C)O)C(=O)NC(=CC)c2nc(cs2)C(=O)NC2CCC(=O)OCc4cccc5[nH]c(c(C)c45)C(=O)SCC(NC(=O)c4csc2n4)c2nc-3cs2)n1)C(=O)O => C=C(NC(=O)c1csc(-c2nc3c(cc2O)-c2nc(cs2)C(=O)NC(C(C)O)C(=O)NC(=CC)c2nc(cs2)C(=O)NC2CCC(=O)OCc4cccc5[nH]c(c(C)c45)C(=O)SCC(NC(=O)c4csc2n4)c2nc-3cs2)n1)C(N)=O (Dealkylation of terminal enamine in nosiheptide biosynthesis.) [intermediate]
  reaction SMARTS: [#6]=[#6](-[#6](-[#8])=[#8])-[#7:3]-[#6:4](-[#6:6](-[#7:8]-[#6:9](-[#6:11]1:[#7:84]:[#6:14](-[#6:15]2:[#7:17]:[#6:18]3-[#6:20]4:[#7:83]:[#6:23](-[#6:24]5-[#7:82]-[#6:80](=[#8:81])-[#6:77]6:[#6:78]:[#16:79]:[#6:75](:[#7:76]:6)-[#6:45](-[#7:46]-[#6:47](-[#6:49]6:[#7:74]:[#6:52](-[#6:53](-[#7:56]-[#6:57](-[#6:59](-[#6:71](-[#8:73])-[#6:72])-[#7:60]-[#6:61](-[#6:63]7:[#7:70]:[#6:66](-[#6:67]:3:[#6:68]:[#6:16]:2-[#8:200]):[#16:65]:[#6:64]:7)=[#8:62])=[#8:58])=[#6:54]-[#6:55]):[#16:51]:[#6:50]:6)=[#8:48])-[#6:44]-[#6:43]-[#6:41](=[#8:42])-[#8:40]-[#6:39]-[#6:35]2:[#6:36]3:[#6:37](-[#6:38]):[#6:29](:[n&H1:30]:[#6:31]:3:[#6:32]:[#6:33]:[#6:34]:2)-[#6:27](=[#8:28])-[#16:26]-[#6:25]-5):[#16:22]:[#6:21]:4):[#16:13]:[#6:12]:1)=[#8:10])=[#6:7])=[#8:5]>>[#7:3]-[#6:4](-[#6:6](-[#7:8]-[#6:9](-[#6:11]1:[#7:84]:[#6:14](-[#6:15]2:[#7:17]:[#6:18]3-[#6:20]4:[#7:83]:[#6:23](-[#6:24]5-[#7:82]-[#6:80](=[#8:81])-[#6:77]6:[#6:78]:[#16:79]:[#6:75](:[#7:76]:6)-[#6:45](-[#7:46]-[#6:47](-[#6:49]6:[#7:74]:[#6:52](-[#6:53](-[#7:56]-[#6:57](-[#6:59](-[#6:71](-[#8:73])-[#6:72])-[#7:60]-[#6:61](-[#6:63]7:[#7:70]:[#6:66](-[#6:67]:3:[#6:68]:[#6:16]:2-[#8:200]):[#16:65]:[#6:64]:7)=[#8:62])=[#8:58])=[#6:54]-[#6:55]):[#16:51]:[#6:50]:6)=[#8:48])-[#6:44]-[#6:43]-[#6:41](=[#8:42])-[#8:40]-[#6:39]-[#6:35]2:[#6:36]3:[#6:37](-[#6:38]):[#6:29](:[n&H1:30]:[#6:31]:3:[#6:32]:[#6:33]:[#6:34]:2)-[#6:27](=[#8:28])-[#16:26]-[#6:25]-5):[#16:22]:[#6:21]:4):[#16:13]:[#6:12]:1)=[#8:10])=[#6:7])=[#8:5]
  evidence: Heterologous expression, In vitro assay, Knock-out studies; doi:10.1002/cbic.201300427

References: doi:10.1002/cbic.201300427, doi:10.1107/S2053230X15011085, doi:10.1021/cb900133x